Kinetic measurements of one enzymatic reaction
Homo sapiens: medium-chain-acyl-CoA dehydrogenase (EC 1.3.8.7), ACADM (P11310). Source: Recombinant Human Liver Medium-Chain Acyl-CoA Dehydrogenase: Purification, Charaterization, and Mechanism of Interactions with Functionally Diverse C8-CoA Molecules (PMID 7578106).
  - forward direction; tissue liver; recombinant; pH 7.6, 25 °C; concentration(Ferricenium hexafluorophosphate) 0.00025 to 0.00035 M, Km(Hexanoyl-CoA) 6.8e-06 ± 4e-07 M, kcat 14.2 ± 0.3 s^-1
Homo sapiens: medium-chain-acyl-CoA dehydrogenase (EC 1.3.8.7), ACADM (P11310). Source: Medium-Long-Chain Chimeric Human Acyl-Coa Dehydrogenase: Medium-Chain Enzyme with the Active Center Base Arrangement of Long-Chain Acyl-CoA Dehydrogenase (PMID 8823175).
  - forward direction; recombinant; pH 7.6, 25 °C; Vmax/Km(Hexanoyl-CoA) 1.117e+06 M^-1 s^-1, concentration(Ferricenium hexafluorophosphate) 0.0002 M, Km(Hexanoyl-CoA) 1.3e-05 M, Vmax 16.83 s^-1
  - forward direction
Homo sapiens: long-chain-acyl-CoA dehydrogenase (EC 1.3.8.8), ACADL (P28330). Source: Medium-Long-Chain Chimeric Human Acyl-Coa Dehydrogenase: Medium-Chain Enzyme with the Active Center Base Arrangement of Long-Chain Acyl-CoA Dehydrogenase (PMID 8823175).
  - forward direction; recombinant; pH 7.6, 25 °C; Vmax/Km(Hexanoyl-CoA) 2.167e+05 M^-1 s^-1, Km(Hexanoyl-CoA) 2.9e-05 M, Vmax 6.333 s^-1, concentration(Ferricenium hexafluorophosphate) 0.0002 M
Sus scrofa: medium-chain-acyl-CoA dehydrogenase (EC 1.3.8.7), ACADM (P41367). Source: Recombinant Human Liver Medium-Chain Acyl-CoA Dehydrogenase: Purification, Charaterization, and Mechanism of Interactions with Functionally Diverse C8-CoA Molecules (PMID 7578106).
  - forward direction; tissue kidney; pH 7.6, 25 °C; Km(Hexanoyl-CoA) 2.3e-06 ± 1e-07 M, kcat 19.6 ± 0.2 s^-1, concentration(Ferricenium hexafluorophosphate) 0.00025 to 0.00035 M

Reaction: Hexanoyl-CoA + Ferricenium hexafluorophosphate <-> trans-Hex-2-enoyl-CoA + Ferrocene + Hexafluorophosphate (SABIO-RK)